Reactions and enzymes of one metabolic pathway
- (4S)-4-hydroxy-5-phosphonooxypentane-2,3-dione isomerase (EC 5.3.1.32) [Escherichia coli K-12 lsrG]: (4S)-4-hydroxy-5-phosphooxypentane-2,3-dione = 3-hydroxy-5-phosphooxypentane-2,4-dione
   note: natural substrates
   ids: MetaCyc RXN-15216; BRENDA BR51328
- autoinducer-2 kinase (EC 2.7.1.189) [Escherichia coli K-12 lsrK]: ATP + (S)-4,5-dihydroxypentane-2,3-dione = ADP + (S)-4-hydroxypentane-2,3-dione 5-phosphate
   note: natural substrates
   ids: MetaCyc RXN0-5461; BRENDA BR51411
- 3-hydroxy-5-phosphooxypentane-2,4-dione thiolase (EC 2.3.1.245) [Escherichia coli K-12 lsrF]: glycerone phosphate + acetyl-CoA = 3-hydroxy-2,4-dioxopentyl phosphate + CoA
   note: natural substrates
   ids: MetaCyc RXN-15943; BRENDA BR53264
Gene names in square brackets are Swiss-Prot proteins with that EC number.

Pathway: autoinducer AI-2 degradation (MetaCyc pathway; reactions matched in BKMS-react)